EC 2.7.7.13: mannose-1-phosphate guanylyltransferase (BRENDA) (part 2 of 4)
Reaction: GTP + alpha-D-mannose 1-phosphate = diphosphate + GDP-mannose

Metals and ions:
- absolute requirement for divalent cation; Pyrococcus horikoshii [Akutsu 2015]
- descending order of activation Mg2+, Ca2+, Mn2+, Co2+, Ni2+; Burkholderia cenocepacia [Sousa 2008]
- no activation and activity by Ni2+, Mg2+, and Zn2+; Burkholderia cepacia [Sousa 2007a]
- recombinant beta subunit of GDPmannose pyrophosphorylase is not activated by Co2+, Zn2+, Cu2+ and Fe2+; Sus scrofa [Ning 2000]
- the metal cofactor requirements of the multifunctional enzyme differ with the substrates used, overview; Pyrococcus horikoshii [Akutsu 2015]
- Ca2+ (2 mM, about 50% of the activity with Cu2+); Pyrococcus horikoshii [Akutsu 2015]
- Ca2+ (GDP-mannose pyrophosphorylase is strongly dependent on the presence of Ca2+ or Mn2+); Burkholderia cepacia [Sousa 2007b]
- Ca2+ (GMP activity is specifically dependent on the presence of either Mn2+ or Ca2+); Burkholderia cepacia [Sousa 2007b]
- Ca2+ (GMP activity is strongly dependent on the presence of Ca2+ or Mn2+); Burkholderia cepacia, Burkholderia cenocepacia [Sousa 2007a, Sousa 2008]
- Ca2+ (activates); Pyrococcus horikoshii [Akutsu 2015]
- Ca2+ (strongly dependent); Burkholderia cepacia [Sousa 2007a]
- Ca2+ (the efficiency of the metal ions on the enzyme decreases in the following order Mg2+, Cu2+, Zn2+, Co2+, Ca2+, and Mn2+); Pyrococcus furiosus [Mizanur 2009]
- Co2+ (activates); Pyrococcus horikoshii [Akutsu 2015]
- Co2+ (activates slightly); Burkholderia cenocepacia [Sousa 2008]
- Co2+ (divalent cation required for activity, second best activator, maximal activation at 5 mM); Mycolicibacterium smegmatis [Ning 1999]
- Co2+ (slight activation at about 10 mM); Sus scrofa [Szumilo 1993]
- Co2+ (the efficiency of the metal ions on the enzyme decreases in the following order Mg2+, Cu2+, Zn2+, Co2+, Ca2+, and Mn2+); Pyrococcus furiosus [Mizanur 2009]
- Cu2+ (2 mM, maximum activity); Pyrococcus horikoshii [Akutsu 2015]
- Cu2+ (best activating metal ion); Pyrococcus horikoshii [Akutsu 2015]
- Cu2+ (the efficiency of the metal ions on the enzyme decreases in the following order Mg2+, Cu2+, Zn2+, Co2+, Ca2+, and Mn2+); Pyrococcus furiosus [Mizanur 2009]
- Mg2+; Saccharolobus solfataricus, Aspergillus fumigatus [Sacchetti 2004, Jiang 2008]
- Mg2+ (2 mM, about 80% of the activity with Cu2+); Pyrococcus horikoshii [Akutsu 2015]
- Mg2+ (4 mM used in assay conditions); Oryza sativa Japonica Group [Qin 2016b]
- Mg2+ (Mg2+ or Mn2+ required for activity); Pseudomonas aeruginosa [Shinabarger 1991]
- Mg2+ (absolute requirement for divalent cations, partially replaced by Mn2+ and Cu2+); Trypanosoma brucei [Denton 2010]
- Mg2+ (activates); Burkholderia cenocepacia, Arabidopsis thaliana [Sousa 2008, Zhao 2016]
- Mg2+ (activity depends on the ratio of Mg2+ and GTP, maximum activity at a ratio of about 1); Salmonella enterica [Fey 1998]
- Mg2+ (divalent cation required for activity, best metal activator Mg2+, maximal activation at 5-10 mM); Mycolicibacterium smegmatis [Ning 1999]
- Mg2+ (essential divalent cation); Thermotoga maritima [Pelissier 2010]
- Mg2+ (highly activates sugar-1-P NTase activity with substrate Man-1-P, only slightly activating with substrates Glc-1-P and GlcN-1-P); Pyrococcus horikoshii [Akutsu 2015]
- Mg2+ (maximal activation at 5 mM); Sus scrofa [Szumilo 1993]
- Mg2+ (no product formation is observed in the absence of sugar phosphates, Mg2+ or NTP. The enzyme activity remains high between 2-15 mM concentrations. The efficiency of the metal ions on the enzyme decreases in the following order Mg2+, Cu2+, Zn2+, Co2+, Ca2+, and Mn2+); Pyrococcus furiosus [Mizanur 2009]
- Mg2+ (recombinant beta subunit of GDPmannose pyrophosphorylase, 50% of activation with Mn2+); Sus scrofa [Ning 2000]
- Mg2+ (required); Oryza sativa Japonica Group, Homo sapiens, Leishmania donovani, Leishmania mexicana [Qin 2016a, Pomel 2019]
- Mg2+ (required for activity); Helicobacter pylori [Wu 2002]
- Mn2+ (30% of activity with Mg2+); Helicobacter pylori [Wu 2002]
- Mn2+ (70% of activity with Mg2+, inhibition at 10 mM and higher); Sus scrofa [Szumilo 1993]
- Mn2+ (GDP-mannose pyrophosphorylase is strongly dependent on the presence of Ca2+ or Mn2+); Burkholderia cepacia [Sousa 2007b]
- Mn2+ (GMP activity is specifically dependent on the presence of either Mn2+ or Ca2+); Burkholderia cepacia [Sousa 2007b]
- Mn2+ (GMP activity is strongly dependent on the presence of Ca2+ or Mn2+); Burkholderia cepacia [Sousa 2007a]
- Mn2+ (GMP activity is strongly dependent on the presence of Ca2+ or Mn2+, the presence of 5 mM Mn2+, precipitation occurred in the reaction mixture); Burkholderia cenocepacia [Sousa 2008]
- Mn2+ (Mg2+ or Mn2+ required for activity); Pseudomonas aeruginosa [Shinabarger 1991]
- Mn2+ (activates); Pyrococcus horikoshii [Akutsu 2015]
- Mn2+ (best metal activator of recombinant beta subunit of GDPmannose pyrophosphorylase, maximal activation at 0.5 mM); Sus scrofa [Ning 2000]
- Mn2+ (strongly dependent); Burkholderia cepacia [Sousa 2007a]
- Mn2+ (the efficiency of the metal ions on the enzyme decreases in the following order Mg2+, Cu2+, Zn2+, Co2+, Ca2+, and Mn2+); Pyrococcus furiosus [Mizanur 2009]
- Ni2+ (activates slightly); Burkholderia cenocepacia, Pyrococcus horikoshii [Sousa 2008, Akutsu 2015]
- Zn2+ (2 mM, about 80% of the activity with Cu2+); Pyrococcus horikoshii [Akutsu 2015]
- Zn2+ (highly activating); Pyrococcus horikoshii [Akutsu 2015]
- Zn2+ (the efficiency of the metal ions on the enzyme decreases in the following order Mg2+, Cu2+, Zn2+, Co2+, Ca2+, and Mn2+); Pyrococcus furiosus [Mizanur 2009]

Activators (+):
- Mg2+; Leptospira interrogans serovar Copenhageni [Asencion Diez 2010]

Inhibitors (-):
- high-throughput GDP-MP inhibitor large-scale screening, overview; Leishmania major [Lackovic 2010]
- not inhibited by dithiothreitol up to 5 mM; Pseudomonas aeruginosa [Shinabarger 1991]
- the C-terminal 114 residue region of the PH0925 protein inhibits the Man-1-P GTase activity. The phosphomannoseisomerase activity is abolished by deletion of the C-terminal 14 residues; Pyrococcus horikoshii [Akutsu 2015]
- (4E)-4-[(6-chloro-1,3-benzodioxol-5-yl)methylidene]-1-(3,4-dimethylphenyl)pyrazolidine-3,5-dione; Leishmania major [Lackovic 2010]
- (4Z)-1-(4-fluorophenyl)-4-[(5-methyltetrahydrofuran-2-yl)methylidene]pyrazolidine-3,5-dione; Leishmania major [Lackovic 2010]
- 2-(2,5-dioxo-2,5-dihydro-1H-pyrrol-1-yl)-3-methylbutanoic acid; Trypanosoma cruzi [Zmuda 2019]
- 2-(5-ethyl-1,3,4-thiadiazol-2-yl)-3a,4,7,7a-tetrahydro-1H-4,7-methanoisoindole-1,3(2H)-dione; Leishmania major [Lackovic 2010]
- 2-methyl-9H-pyrido[2,3-b]indole; Leishmania major [Lackovic 2010]
- 3-(2,3-dihydroimidazo[2,1-b][1,3]thiazol-5-yl)-1H-indole; Leishmania major [Lackovic 2010]
- 3-(2-ethyl-5-methyl-2H-pyrrol-3-yl)-6-(4-methylphenyl)[1,2,4]triazolo[3,4-b][1,3,4]thiadiazole; Leishmania major [Lackovic 2010]
- 3-(azetidin-1-yl)-N-(imidazo[1,2-a]pyridin-3-ylmethyl)propan-1-amine; Trypanosoma cruzi [Zmuda 2019]
- 3-[2-(4-methoxyphenyl)ethyl]-2H-1,2,4-benzothiadiazine 1,1-dioxide; Leishmania major [Lackovic 2010]
- 4-(4-benzylpiperazin-1-yl)-7-chloroquinoline; Leishmania major [Lackovic 2010]
- 4-[3-(3-aminopyrrolidin-1-yl)propoxy]benzoic acid; Trypanosoma cruzi [Zmuda 2019]
- 4-[4-(4-tert-butylbenzyl)piperazin-1-yl]-7-chloroquinoline; Leishmania major [Lackovic 2010]
- 4-[4-(biphenyl-4-ylmethyl)piperazin-1-yl]-7-chloroquinoline; Leishmania major [Lackovic 2010]
- 4-[4-[(4-tert-butylphenyl)methyl]piperazin-1-yl]-7-chloroquinoline (competitive inhibitor); Homo sapiens, Leishmania donovani, Leishmania mexicana [Pomel 2019]
- 5-(2-amino-1,3-thiazol-4-yl)-2-hydroxybenzyl acetate; Trypanosoma cruzi [Zmuda 2019]
- 5-methyl-2-(2-phenylethyl)-1H-benzimidazole; Leishmania major [Lackovic 2010]
- 6-(1-ethyl-3-propyl-1H-pyrazol-5-yl)-3-phenyl[1,2,4]triazolo[3,4-b][1,3,4]thiadiazole; Leishmania major [Lackovic 2010]
- 6-(2,4-dichlorophenyl)-3-phenyl[1,2,4]triazolo[3,4-b][1,3,4]thiadiazole; Leishmania major [Lackovic 2010]
- 6-(2-chloro-6-fluorobenzyl)-3-(2-ethyl-5-methyl-2H-pyrrol-3-yl)[1,2,4]triazolo[3,4-b][1,3,4]thiadiazole; Leishmania major [Lackovic 2010]
- 6-(2-chloro-6-fluorobenzyl)-3-phenyl[1,2,4]triazolo[3,4-b][1,3,4]thiadiazole; Leishmania major [Lackovic 2010]
- 6-(4-chlorophenyl)-3-(2-methylbenzyl)[1,2,4]triazolo[3,4-b][1,3,4]thiadiazole; Leishmania major [Lackovic 2010]
- 6-(4-fluorophenyl)-3-(4-methoxyphenyl)[1,2,4]triazolo[3,4-b][1,3,4]thiadiazole; Leishmania major [Lackovic 2010]
- 6-[[(4,6-dimethylpyrimidin-2-yl)sulfanyl]methyl]-3-phenyl[1,2,4]triazolo[3,4-b][1,3,4]thiadiazole; Leishmania major [Lackovic 2010]
- 7-chloro-4-(4-methylpiperazin-1-yl)quinoline; Leishmania major [Lackovic 2010]
- 7-methoxy-4-oxo-4H-thiochromene-3-carboxylic acid; Leishmania major [Lackovic 2010]
- 8-(dimethylamino)-7-hydroxy-3-(1-phenyl-1H-pyrazol-4-yl)-4H-chromen-4-one; Leishmania major [Lackovic 2010]
- 9-(3,4-dimethoxyphenyl)-2,3-dihydroimidazo[1,2-c]thieno[3,2-e]pyrimidine; Leishmania major [Lackovic 2010]
- [4-(7-chloroquinolin-4-yl)piperazin-1-yl](4-methylphenyl)methanone; Leishmania major [Lackovic 2010]
- ammonium sulfate; Salmonella enterica [Fey 1998]
- Cu2+; Sus scrofa [Szumilo 1993]
- diphosphate (strong product inhibition); Salmonella enterica [Fey 1998]
- EDTA (complete inhibition); Pyrococcus horikoshii [Akutsu 2015]
- EDTA (no activity is detected when 2 mM EDTA is added to the dialysis buffer); Burkholderia cepacia [Sousa 2007b]
- ethyl (2Z)-(hydroxyimino)(1H-tetrazol-5-yl)ethanoate; Leishmania major [Lackovic 2010]
- GDP (0.4 mM, 50% inhibition); Sus scrofa [Szumilo 1993]
- GDP-6-deoyxmannose; Trypanosoma brucei [Denton 2010]
- GDP-glucose (2.5 mM, 50% inhibition); Mycolicibacterium smegmatis [Ning 1999]
- GDP-glucose (inhibition of GDP-mannose phosphorolysis); Sus scrofa [Szumilo 1993]
- GDP-mannose; Sus scrofa [Elling 1996]
- GDP-mannose (competitive vs. GTP, uncompetitive vs. mannose 1-phosphate); Salmonella enterica [Elling 1996]
- GDP-mannose (feedback inhibition); Trypanosoma brucei [Denton 2010]
- GDP-mannose (noncompetitive inhibition of GDP-glucose phosphorolysis); Sus scrofa [Szumilo 1993]
- GDP-mannose (strong product inhibition); Salmonella enterica [Fey 1998]
- glucose 1-phosphate (10 mM, 50% inhibition); Mycolicibacterium smegmatis [Ning 1999]
- glucose 1-phosphate (inhibition of GDP-mannose phosphorolysis); Sus scrofa [Szumilo 1993]
- GMP (0.4 mM, 50% inhibition); Sus scrofa [Szumilo 1993]
- Hg2+; Sus scrofa [Szumilo 1993]
- mannose 1-phosphate (noncompetitive inhibition of GDP-glucose phosphorolysis); Sus scrofa [Szumilo 1993]
- methyl 1-cyano-2-hydroxy-9,10-dimethoxy-4-oxo-6,7-dihydro-4H-pyrido[2,1-a]isoquinoline-3-carboxylate; Leishmania major [Lackovic 2010]
- Mg2+; Salmonella enterica [Fey 1998]
- miltefosine; Leishmania donovani, Leishmania mexicana [Pomel 2019]
- tetrapropan-2-yl [5-(1-[2-[(quinolin-2-yl)methoxy]ethyl]-1H-1,2,3-triazol-4-yl)pent-1-yne-4,4-diyl]bis(phosphonate) (competitive inhibitor); Leishmania donovani, Leishmania mexicana [Pomel 2019]
- Zn2+; Sus scrofa [Szumilo 1993]

Ki:
- 0.001 mM for Mg2+ (pH 8.0, 25°C); Salmonella enterica [Fey 1998]
- 0.00125 mM for GDP-mannose (competitive inhibitor with respect to GTP); Trypanosoma brucei [Denton 2010]
- 0.002 mM for GDP-mannose (mixed-type inhibition with respect to mannose 1-phosphate); Trypanosoma brucei [Denton 2010]
- 0.009 mM for GDP-mannose (pH 8.0, 25°C); Salmonella enterica [Fey 1998]
- 0.015 mM for GDP-mannose (competitive vs. GTP); Salmonella enterica [Elling 1996]
- 0.016 mM for diphosphate (pH 8.0, 25°C); Salmonella enterica [Fey 1998]
- 0.024 mM for GDP-mannose (pH 7.5, 37°C); Sus scrofa [Szumilo 1993]
- 0.06 mM for mannose 1-phosphate (pH 7.5, 37°C); Sus scrofa [Szumilo 1993]
- 0.12 mM for GDP-mannose (uncompetitive vs. mannose 1-phosphate); Salmonella enterica [Elling 1996]
- 0.85 mM for ammonium sulfate; Salmonella enterica [Fey 1998]
- 11 mM for GDP-glucose (pH 7.5, 37°C); Sus scrofa [Szumilo 1993]
- 2.5 mM for glucose 1-phosphate (pH 7.5, 37°C); Sus scrofa [Szumilo 1993]

IC50:
- IC50 values for ATP and CTP above 0.625 mM; Trypanosoma brucei [Denton 2010]
- 0.00106 mM for tetrapropan-2-yl [5-(1-[2-[(quinolin-2-yl)methoxy]ethyl]-1H-1,2,3-triazol-4-yl)pent-1-yne-4,4-diyl]bis(phosphonate) (pH and temperature not specified in the publication); Leishmania donovani [Pomel 2019]
- 0.00208 mM for miltefosine (pH and temperature not specified in the publication); Leishmania donovani [Pomel 2019]
- 0.008 mM for GDP-mannose (feedback inhibition); Trypanosoma brucei [Denton 2010]
- 0.013 mM for GDP-6-deoxymannose; Trypanosoma brucei [Denton 2010]
- 0.02 mM for 4-[4-[(4-tert-butylphenyl)methyl]piperazin-1-yl]-7-chloroquinoline (pH and temperature not specified in the publication); Homo sapiens [Pomel 2019]
- 0.02374 mM for miltefosine (pH and temperature not specified in the publication); Leishmania mexicana [Pomel 2019]
- 0.03068 mM for 4-[4-[(4-tert-butylphenyl)methyl]piperazin-1-yl]-7-chloroquinoline (pH and temperature not specified in the publication); Leishmania donovani [Pomel 2019]
- 0.04925 mM for 4-[4-[(4-tert-butylphenyl)methyl]piperazin-1-yl]-7-chloroquinoline (pH and temperature not specified in the publication); Leishmania mexicana [Pomel 2019]
- 0.1 mM for tetrapropan-2-yl [5-(1-[2-[(quinolin-2-yl)methoxy]ethyl]-1H-1,2,3-triazol-4-yl)pent-1-yne-4,4-diyl]bis(phosphonate) (IC50 above 0.1 mM, pH and temperature not specified in the publication); Leishmania mexicana [Pomel 2019]

KM:
- 0.000039 mM for GDPmannose (pH 7.5, 37°C, recombinant beta subunit of GDPmannose pyrophosphorylase, cosubstrate diphosphate); Sus scrofa [Ning 2000]
- 0.0004 mM for mannose 1-phosphate (pH 7.8, 37°C); Sus scrofa [Smoot 1985]
- 0.001 mM for GDP-alpha-D-mannose (pH 7.8, 37°C); Sus scrofa [Smoot 1985]
- 0.002 mM for Mg2+ (pH 8.0, 25°C); Salmonella enterica [Fey 1998]
- 0.0026 mM for GTP (pH 7.6, 85°C); Pyrococcus horikoshii [Akutsu 2015]
- 0.0026 mM for GTP (pH 7.6, 85°C, recombinant enzyme); Pyrococcus horikoshii [Akutsu 2015]
- 0.0035 mM for GTP (pH 7.8, 37°C); Sus scrofa [Smoot 1985]
- 0.0082 mM for alpha-D-mannose 1-phosphate (25°C, cosubstrate GTP); Pseudomonas aeruginosa [May 1994]
- 0.01 mM for alpha-D-mannose 1-phosphate; Salmonella enterica [Elling 1996]
- 0.012 mM for D-mannose 1-phosphate; Trypanosoma brucei [Denton 2010]
- 0.0133 mM for alpha-D-mannose 1-phosphate (at pH 7.5 and 25°C); Trypanosoma cruzi [Zmuda 2019]
- 0.014 mM for alpha-D-mannose 1-phosphate (pH 8.0, 25°C, recombinant enzyme); Salmonella enterica [Watt 2000]
- 0.0142 mM for GDPmannose (pH 7.0, 25°C); Pseudomonas aeruginosa [Shinabarger 1991]
- 0.015 mM for alpha-D-mannose 1-phosphate (pH 8.0, 25°C); Salmonella enterica [Fey 1998]
- 0.0161 mM for alpha-D-mannose 1-phosphate (pH 7.6, 85°C); Pyrococcus horikoshii [Akutsu 2015]
- 0.0161 mM for alpha-D-mannose 1-phosphate (pH 7.6, 85°C, recombinant enzyme); Pyrococcus horikoshii [Akutsu 2015]
- 0.02 mM for GDPmannose (pH 7.5, 37°C); Sus scrofa [Szumilo 1993]
- 0.0205 mM for alpha-D-mannose 1-phosphate (pH 8.0, 25°C); Pseudomonas aeruginosa [Shinabarger 1991]
- 0.022 mM for alpha-D-mannose 1-phosphate (pH 8.0, 37°C, cosubstrate GTP); Helicobacter pylori [Wu 2002]
- 0.024 mM for GDP-mannose (pH 7.6, recombinant enzyme, in presence of 5 mM Mg2+ and 2 mM diphosphate); Burkholderia cenocepacia [Sousa 2008]
- 0.0295 mM for GTP (pH 8.0, 25°C); Pseudomonas aeruginosa [Shinabarger 1991]
- 0.035 mM for alpha-D-mannose 1-phosphate (pH 8.2, 37°C); Arthrobacter sp. [Preiss 1964]
- 0.04 mM for GTP (pH 8.0, 25°C); Salmonella enterica [Fey 1998]
- 0.0407 mM for GTP (at pH 7.5 and 25°C); Trypanosoma cruzi [Zmuda 2019]
- 0.041 mM for GTP (25°C, cosubstrate mannose 1-phosphate); Pseudomonas aeruginosa [May 1994]
- 0.052 mM for GDP-mannose (pH 8.2, 37°C); Arthrobacter sp. [Preiss 1964]
- 0.062 mM for alpha-D-mannose 1-phosphate (cosubstrate GTP, Vmax: 0.63 micromol/min/mg); Pyrococcus furiosus [Mizanur 2009]
- 0.063 mM for alpha-D-mannose 1-phosphate (GDP-mannose synthesis); Leptospira interrogans serovar Copenhageni [Asencion Diez 2010]
- 0.067 mM for GTP; Trypanosoma brucei [Denton 2010]
- 0.072 mM for alpha-D-mannose 1-phosphate (cosubstrate GTP, Vmax: 50 micromol/min/mg); Pyrococcus furiosus [Mizanur 2009]
- 0.089 mM for diphosphate (pyrophosphorolysis); Leptospira interrogans serovar Copenhageni [Asencion Diez 2010]
- 0.09 mM for diphosphate (pH 8.2, 37°C); Arthrobacter sp. [Preiss 1964]
- 0.094 mM for alpha-D-glucose 1-phosphate (cosubstrate GTP, Vmax: 14 micromol/min/mg); Pyrococcus furiosus [Mizanur 2009]
- 0.1 mM for GDPmannose (pH 8.0, 37°C, cosubstrate diphosphate); Helicobacter pylori [Wu 2002]
- 0.1 mM for GTP (pH 7.5, 37°C, cosubstrate mannose 1-phosphate); Sus scrofa [Szumilo 1993]
- 0.113 mM for GTP (pH 7.5, 37°C, cosubstrate mannose 1-phosphate); Mycolicibacterium smegmatis [Ning 1999]
- 0.12 mM for alpha-D-mannose 1-phosphate (cosubstrate ATP, Vmax: 11 micromol/min/mg); Pyrococcus furiosus [Mizanur 2009]
- 0.12 mM for dGDP-mannose (pH 8.2, 37°C); Arthrobacter sp. [Preiss 1964]
- 0.13 mM for GTP (pH 8.2, 37°C); Arthrobacter sp. [Preiss 1964]
- 0.13 mM for mannose 1-phosphate (pH 7.5, 37°C, cosubstrate GTP); Sus scrofa [Szumilo 1993]
- 0.14 mM for GDPmannose (pH 7.5, 37°C, cosubstrate diphosphate); Mycolicibacterium smegmatis [Ning 1999]
- 0.15 mM for alpha-D-mannose 1-phosphate (cosubstrate UTP, Vmax: 14 micromol/min/mg); Pyrococcus furiosus [Mizanur 2009]
- 0.16 mM for alpha-D-mannose 1-phosphate (cosubstrate CTP, Vmax: 11 micromol/min/mg); Pyrococcus furiosus [Mizanur 2009]
- 0.168 mM for alpha-D-mannose 1-phosphate (pH 7.5, 37°C, cosubstrate GTP); Mycolicibacterium smegmatis [Ning 1999]
- 0.19 mM for alpha-D-mannose 1-phosphate (cosubstrate TTP, Vmax: 6 micromol/min/mg); Pyrococcus furiosus [Mizanur 2009]
- 0.2 mM for GTP; Salmonella enterica [Elling 1996]
- 0.2 mM for mannose 1-phosphate (pH 7.5, 37°C, recombinant beta subunit of GDPmannose pyrophosphorylase, cosubstrate GTP); Sus scrofa [Ning 2000]
- 0.202 mM for GDP-mannose (pyrophosphorolysis); Leptospira interrogans serovar Copenhageni [Asencion Diez 2010]
- 0.236 mM for GTP (GDP-mannose synthesis); Leptospira interrogans serovar Copenhageni [Asencion Diez 2010]
- 0.28 mM for ITP (pH 8.2, 37°C); Arthrobacter sp. [Preiss 1964]
- 0.29 mM for ATP; Trypanosoma brucei [Denton 2010]
- 0.33 mM for diphosphate (pH 7.5, 37°C, cosubstrate GDPglucose); Sus scrofa [Szumilo 1993]
- 0.356 mM for diphosphate (pH 7.5, 37°C, cosubstrate GDPmannose); Mycolicibacterium smegmatis [Ning 1999]
- 0.36 mM for GTP (pH 7.5, 37°C, recombinant beta subunit of GDPmannose pyrophosphorylase, cosubstrate mannose 1-phosphate); Sus scrofa [Ning 2000]
- 0.466 mM for Mg2+ (GDP-mannose synthesis); Leptospira interrogans serovar Copenhageni [Asencion Diez 2010]
- 0.466 mM for Mg2+ (pyrophosphorolysis); Leptospira interrogans serovar Copenhageni [Asencion Diez 2010]
- 0.5 mM for diphosphate (pH 7.5, 37°C, cosubstrate GDPmannose); Sus scrofa [Szumilo 1993]
- 0.78 mM for GDPmannose (pH 7.8, 37°C); Saccharomyces cerevisiae [Janik 2003]
- 0.94 mM for 4-deoxy-alpha-D-lyxo-hexose 1-phosphate (pH 8.0, 25°C, recombinant enzyme); Salmonella enterica [Watt 2000]
- 1 mM for GTP (pH 7.5, 37°C, cosubstrate glucose 1-phosphate); Sus scrofa [Szumilo 1993]
- 1 mM for GTP (pH 7.8, 37°C, cosubstrate diphosphate); Sus scrofa [Smoot 1985]
- 1.9 mM for Mg2+ (pH 8.2, 37°C); Arthrobacter sp. [Preiss 1964]
- 13.8 mM for alpha-D-lyxose-1-phosphate (pH 8.0, 25°C, recombinant enzyme); Salmonella enterica [Watt 2000]
- 15.2 mM for 3-deoxy-D-arabino-hexose 1-phosphate (pH 8.0, 25°C, recombinant enzyme); Salmonella enterica [Watt 2000]
- 2.85 mM for glucose 1-phosphate (pH 7.5, 37°C, cosubstrate GTP); Sus scrofa [Szumilo 1993]
- 2.9 mM for diphosphate (in the presence of 10 mM Mn2+); Burkholderia cepacia [Sousa 2007a]
- 2.9 mM for GDP-alpha-D-mannose (pH 7.6, 10 mM Mn2+, temperature not specified in the publication); Burkholderia cepacia [Sousa 2007b]
- 2.9 mM for GDP-mannose (pH 7.6, recombinant enzyme, presence of 10 mM Mn2+); Burkholderia cepacia [Sousa 2007a]
- 2.9 mM for GDP-mannose (pH 7.6, temperature not specified in the publication); Burkholderia cepacia [Sousa 2007b]
- 3.3 mM for IDP-mannose (pH 8.2, 37°C); Arthrobacter sp. [Preiss 1964]
- 41.1 mM for 2-deoxy-D-glucose 1-phosphate (pH 8.0, 25°C, recombinant enzyme); Salmonella enterica [Watt 2000]

kcat:
- 10.3 s-1 for alpha-D-mannose 1-phosphate (pH 8.0, 37°C, cosubstrate GTP); Helicobacter pylori [Wu 2002]
- 195.9 s-1 for diphosphate (in the presence of 10 mM Mn2+); Burkholderia cepacia [Sousa 2007a]
- 195.9 s-1 for GDP-alpha-D-mannose (pH 7.6, 10 mM Mn2+, temperature not specified in the publication); Burkholderia cepacia [Sousa 2007b]
- 195.9 s-1 for GDP-mannose (pH 7.6, recombinant enzyme, presence of 10 mM Mn2+); Burkholderia cepacia [Sousa 2007a]
- 22.1 s-1 for GDPmannose (pH 8.0, 37°C, cosubstrate diphosphate); Helicobacter pylori [Wu 2002]
- 6.85 s-1 for diphosphate (in the presence of 10 mM Mn2+); Burkholderia cepacia [Sousa 2007a]

kcat/KM:
- 195.9 mM-1 s-1 for GDP-mannose (pH 7.6, temperature not specified in the publication); Burkholderia cepacia [Sousa 2007b]

Specific activity:
- 0.34 µmol/min/mg; Trypanosoma brucei [Denton 2010]
- 0.8 µmol/min/mg (with ATP, CTP, or UTP and alpha-D-mannose 1-phosphate, purified His-tagged recombinant enzyme, pH 7.6, 85°C); Pyrococcus horikoshii [Akutsu 2015]
- 10.2 µmol/min/mg (substrates GTP, alpha-D-mannose 1-phosphate, pH 7.6, 85°C); Pyrococcus horikoshii [Akutsu 2015]
- 10.2 µmol/min/mg (with GTP and alpha-D-mannose 1-phosphate, purified His-tagged recombinant enzyme, pH 7.6, 85°C); Pyrococcus horikoshii [Akutsu 2015]
- 2.4 µmol/min/mg; Arthrobacter sp. [Preiss 1964]
- 2.75 µmol/min/mg (recombinant enzyme); Salmonella enterica [Elling 1996]
- 2.99 µmol/min/mg; Mycolicibacterium smegmatis [Ning 1999]
- 24.1 µmol/min/mg; Sus scrofa [Smoot 1985]
- 3.8 µmol/min/mg; Leptospira interrogans serovar Copenhageni [Asencion Diez 2010]
- 7.3 µmol/min/mg (substrates GTP, alpha-D-glucosamine 1-phosphate, pH 7.6, 85°C); Pyrococcus horikoshii [Akutsu 2015]
- 8.2 µmol/min/mg (substrates dGTP, alpha-D-mannose 1-phosphate, pH 7.6, 85°C); Pyrococcus horikoshii [Akutsu 2015]
- 8.2 µmol/min/mg (with dGTP and alpha-D-mannose 1-phosphate, purified His-tagged recombinant enzyme, pH 7.6, 85°C); Pyrococcus horikoshii [Akutsu 2015]
- 9.25 µmol/min/mg; Sus scrofa [Szumilo 1993]

Function:
- OsMPG1 is able to provide tolerance towards salinity stress at the seedling level when overexpressed in tobacco plants; Oryza sativa [Kumar 2012]
- a common motif of amino acids binds to the mannose moiety of the substrate and is specific to the catalytic site of the parasite enzyme, molecular dynamics and homology modeling, overview. Sequence comparison to the human enzyme; Leishmania infantum [Pomel 2012]
- overexpression of GDP-mannose pyrophosphorylase from Saccharomyces cerevisiae in red fruits of Solanum lycopersicum enhances L-ascorbate levels; Solanum lycopersicum [Cronje 2012]
- overexpression of GDP-mannose pyrophosphorylase in red fruits of Solanum lycopersicum enhances L-ascorbate levels; Saccharomyces cerevisiae [Cronje 2012]
- the C-6 hydroxy group of the alpha-D-mannose 1-phosphate substrate is not required for binding to the enzyme; Salmonella enterica [Zou 2012]
- the enzyme has two separate domains: a N-terminal Rossman fold-like domain and a C-terminal left-handed beta-helix domain. Two molecules associate into a dimer through a tail-to-tail arrangement of the C-terminal domains. Substrate and product binding are associated with significant changes in the conformation of loop regions lining the active center and in the relative orientation of the two domains, active site structure, overview; Thermotoga maritima [Pelissier 2010]
- the sugar-1-phosphate nucleotidylyltransferase activity is located in the region from the N-terminus to the 345th residue, the Man-1-P GTase activity is located in the C-terminal 114 residue region of the PH0925 protein, the phosphomannose isomerase requires the the C-terminal 14 residues; Pyrococcus horikoshii [Akutsu 2015]
- evolution (four members of GMP gene family are encoded in the tomato genome, which constitutively expressed in various tissues in distinct expression patterns); Solanum lycopersicum [Zhang 2013a]
- evolution (the enzyme belongs to the mannose-6-phosphate isomerase type 2 family); Pyrococcus horikoshii [Akutsu 2015]
- evolution (unrooted relationship tree of MPG proteins from various organisms, phylogenetic analysis, overview); Oryza sativa [Kumar 2012]
- malfunction (enzyme deficiency leads to reduced alpha-dystroglycan glycosylation in the muscle biopsies of affected individuals and in available fibroblasts. Mutations in GDP-mannose pyrophosphorylase B (GMPPB) can result in muscular dystrophy variants with hypoglycosylated alpha-dystroglycan. Overexpression of wild-type GMPPB in fibroblasts from an affected individual partially restores glycosylation of alpha-dystroglycan in muscle. Five of the identified missense mutations cause formation of aggregates in the cytoplasm or near membrane protrusions. Enzyme mutant phenotypes with brain and muscle abnormalities, overview); Homo sapiens [Carss 2013a]
- malfunction (overexpression of OsVTC1-8 does not restore the ascorbic acid synthesis of the vtc1-1 mutant in Arabidopsis); Oryza sativa Japonica Group [Qin 2016a]
- malfunction (reducing ascorbic acid leads to leaf lesion and defence response in knock-down of the ascorbic acid biosynthetic enzyme GDP-D-mannose pyrophosphorylase gene in tomato plant. Constitutive overexpression of SlGMP3 increases the total ascorbic acid contents in the fully expanded leaves and red ripe fruits, with enhanced tolerance to oxidative stress in SlGMP3 overexpressing plants. In SlGMP2/3-knockdown lines, the total ascorbic acid contents in leaves, immature green fruits, and breaker fruits decrease dramatically. With the developments of fruit, the ascorbic acid levels increase up to 46% in breaker stage compared with immature green stage in wild-type plants, whereas no major difference is observed between two stages of SlGMP2/3-knockdown lines. In SlGMP2/3-knockdown transgenic line KD17, SlGME2 and SlGGP1 are significantly up-regulated (over one fold) compared with the wild-type plants. The spontaneous lesions on the leaves of SlGMP2/3-knockdown plants develop in a similar manner as a hypersensitive response after pathogen attack. Impairment of the photosynthetic system in SlGMP2/3-knockdown plants, overview); Solanum lycopersicum [Zhang 2013a]
- malfunction (the ascorbic acid-deficient Arabidopsis thaliana mutant vtc1-1 is defective in GDP-mannose pyrophosphorylase and exhibits conditional hypersensitivity to ammonium, a phenomenon that is independent of ascorbic acid deficiency. Defective N-glycosylation in vtc1-1 contributes to cell wall, membrane and cell cycle defects, resulting in root growth inhibition in the presence of NH4+, GDP-mannose deficiency does not generally lead to and is not the primary cause of NH4+ sensitivity. GDP-mannose deficiency results in an up-regulation of ER stress genes, enhanced programmed cell death and defective cell cycle proliferation in vtc1-1 triggered by NH4+, overview. Root development in the presence of NH4+ is fully recovered in vtc1-1 containing one wild-type copy of VTC1); Arabidopsis thaliana [Kempinski 2011]
- malfunction (the lack of a functional bceA gene does not affect exopolysaccharide production yield in a non-polar insertion bceA mutant. The in silico search for putative bceA homologues reveals the presence of 2-5 bceA orthologues in the Burkholderia genomes available. This suggests that in Burkholderia cepacia IST408 putative bceA functional homologues may compensate the bceA mutation); Burkholderia cepacia [Sousa 2007b]
- metabolism (GDP-mannose pyrophosphorylase which catalyzes the conversion of D-mannose-1-P to GDP-D-mannose in AsA biosynthetic pathway. GDP-D-mannose pyrophosphorylase is a vital enzyme in the Smirnoff-Wheeler's pathway for the biosynthesis of ascorbic acid in plants); Solanum lycopersicum [Zhang 2013a]
- metabolism (enzyme OsVTC1-1 and OsVTC1-3 have higher GMPase activities than enzyme OsVTC1-8 in vitro. Only OsVTC1-1 and OsVTC1-3 are involved in ascorbic acid synthesis in rice); Oryza sativa Japonica Group [Qin 2016a]
- metabolism (isoform VTC1-1 is involved in ascorbic acid synthesis in rice leaves); Oryza sativa Japonica Group [Qin 2016b]
- metabolism (isoform VTC1-3 is involved in ascorbic acid synthesis in rice roots); Oryza sativa Japonica Group [Qin 2016b]
- metabolism (the bceA gene is part of the exopolysaccharide biosynthetic cluster); Burkholderia cepacia [Sousa 2007b]
- metabolism (the enzyme catalyzes a step in the mannose activation pathways and glycoconjugate biosynthesis in Leishmania, overview); Leishmania infantum [Pomel 2012]

References:
[May 1994] May, T.B.; Shinabarger, D.; Boyd, A.; Chakrabarty, A.M. Identification of amino acid residues involved in the activity of phosphomannose isomerase-guanosine 5'-diphospho-D-mannose pyrophosphorylase. A bifunctional enzyme in the alginate biosynthetic pathway of Pseudomonas aeruginosa (1994), J. Biol. Chem., 269, 4872-4877.
[Shinabarger 1991] Shinabarger, D.; Berry, A.; May, T.B.; Rothmel, R.; Fialho, A.; Chakrabarty, A.M. Purification and characterization of phosphomannose isomerase-guanosine diphospho-D-mannose pyrophosphorylase. A bifunctional enzyme in the alginate biosynthetic pathway of Pseudomonas aeruginosa (1991), J. Biol. Chem., 266, 2080-2088.
[Elling 1996] Elling, L.; Ritter, J.E.; Verseck, S. Expression, purification and characterization of recombinant phosphomannomutase and GDP-alpha-D-mannose pyrophosphorylase from Salmonella enterica, group B, for the synthesis of GDP-alpha-D-mannose from D-mannose (1996), Glycobiology, 6, 591-597.
[Preiss 1964] Preiss, J.; Wood, E. Sugar nucleotide reactions in Arthrobacter. I. Guanosine diphosphate mannose pyrophosphorylase: purification and properties (1964), J. Biol. Chem., 239, 3119-3126.
[Szumilo 1993] Szumilo, T.; Drake, R.R.; York, J.L.; Elbein, A.D. GDP-mannose pyrophosphorylase. Purification to homogeneity, properties, and utilization to prepare photoaffinity analogs (1993), J. Biol. Chem., 268, 17943-17950.
[Smoot 1985] Smoot, J.W.; Serif, G.S. Purification of GTP:alpha-D-mannose-1-phosphate guanyltransferase (1985), Eur. J. Biochem., 148, 83-87.
[Fey 1998] Fey, S.; Elling, L.; Kragl, U. The cofactor Mg2+ - a key switch for effective continuous enzymic production of GDP-mannose using recombinant GDP-mannose pyrophosphorylase (1998), Carbohydr. Res., 305, 475-481.
[Ning 1999] Ning, B.; Elbein, A.D. Purification and properties of mycobacterial GDP-mannose pyrophosphorylase (1999), Arch. Biochem. Biophys., 362, 339-345.
[Ning 2000] Ning, B.; Elbein, A.D. Cloning, expression and characterization of the pig liver GDP-mannose pyrophosphorylase: evidence that GDP-mannose and GDP-Glc pyrophosphorylases are different proteins (2000), Eur. J. Biochem., 267, 6866-6874.
[Watt 2000] Watt, G.M.; Flitsch, S.L.; Fey, S.; Elling, L.; Kragl, U. The preparation of deoxy derivatives of mannose-1-phosphate and their substrate specificity towards recombinant GDP-mannose pyrophosphorylase from Salmonella enterica, group B (2000), Tetrahedron, 11, 621-628.
[Wu 2002] Wu, B.; Zhang, Y.; Zheng, R.; Guo, C.; Wang, P.G. Bifunctional phosphomannose isomerase/GDP-D-mannose pyrophosphorylase is the point of control for GDP-D-mannose biosynthesis in Helicobacter pylori (2002), FEBS Lett., 519, 87-92.
[Janik 2003] Janik, A.; Sosnowska, M.; Kruszewska, J.; Krotkiewski, H.; Lehle, L.; Palamarczyk, G. Overexpression of GDP-mannose pyrophosphorylase in Saccharomyces cerevisiae corrects defects in dolichol-linked saccharide formation and protein glycosylation (2003), Biochim. Biophys. Acta, 1621, 22-30.
[Sacchetti 2004] Sacchetti, S.; Bartolucci, S.; Rossi, M.; Cannio, R. Identification of a GDP-mannose pyrophosphorylase gene from Sulfolobus solfataricus (2004), Gene, 332, 149-157.
[Sousa 2007a] Sousa, S.A.; Moreira, L.M.; Wopperer, J.; Eberl, L.; Sa-Correia, I.; Leitao, J.H. The Burkholderia cepacia bceA gene encodes a protein with phosphomannose isomerase and GDP-D-mannose pyrophosphorylase activities (2007), Biochem. Biophys. Res. Commun., 353, 200-206.
[Sousa 2008] Sousa, S.A.; Moreira, L.M.; Leitao, J.H. Functional analysis of the Burkholderia cenocepacia J2315 BceAJ protein with phosphomannose isomerase and GDP-D-mannose pyrophosphorylase activities (2008), Appl. Microbiol. Biotechnol., 80, 1015-1022.
[Mizanur 2009] Mizanur, R.M.; Pohl, N.L.B. Phosphomannose isomerase/GDP-mannose pyrophosphorylase from Pyrococcus furiosus: a thermostable biocatalyst for the synthesis of guanidinediphosphate-activated and mannose-containing sugar nucleotides (2009), Org. Biomol. Chem., 7, 2135-2139.
[Jiang 2008] Jiang, H.; Ouyang, H.; Zhou, H.; Jin, C. GDP-mannose pyrophosphorylase is essential for cell wall integrity, morphogenesis and viability of Aspergillus fumigatus (2008), Microbiology, 154, 2730-2739.
[Asencion Diez 2010] Asencion Diez, M.D.; Demonte, A.; Giacomelli, J.; Garay, S.; Rodrigues, D.; Hofmann, B.; Hecht, H.J.; Guerrero, S.A.; Iglesias, A.A. Functional characterization of GDP-mannose pyrophosphorylase from Leptospira interrogans serovar Copenhageni (2010), Arch. Microbiol., 192, 103-114.
[Denton 2010] Denton, H.; Fyffe, S.; Smith, T.K. GDP-Mannose pyrophosphorylase is essential in the bloodstream form of Trypanosoma brucei (2010), Biochem. J., 425, 603-614.
[Lackovic 2010] Lackovic, K.; Parisot, J.P.; Sleebs, N.; Baell, J.B.; Debien, L.; Watson, K.G.; Curtis, J.M.; Handman, E.; Street, I.P.; Kedzierski, L. Inhibitors of Leishmania GDP-mannose pyrophosphorylase identified by high-throughput screening of small-molecule chemical library (2010), Antimicrob. Agents Chemother., 54, 1712-1719.
[Zou 2012] Zou, L.; Zheng, R.B.; Lowary, T.L. Studies on the substrate specificity of a GDP-mannose pyrophosphorylase from Salmonella enterica (2012), Beilstein J. Org. Chem., 8, 1219-1226.
[Pelissier 2010] Pelissier, M.C.; Lesley, S.A.; Kuhn, P.; Bourne, Y. Structural insights into the catalytic mechanism of bacterial guanosine-diphospho-D-mannose pyrophosphorylase and its regulation by divalent ions (2010), J. Biol. Chem., 285, 27468-27476.
[Pomel 2012] Pomel, S.; Rodrigo, J.; Hendra, F.; Cave, C.; Loiseau, P.M. In silico analysis of a therapeutic target in Leishmania infantum: the guanosine-diphospho-D-mannose pyrophosphorylase (2012), Parasite, 19, 63-70.
[Kempinski 2011] Kempinski, C.F.; Haffar, R.; Barth, C. Toward the mechanism of NH4+ sensitivity mediated by Arabidopsis GDP-mannose pyrophosphorylase (2011), Plant Cell Environ., 34, 847-858.
[Kumar 2012] Kumar, R.; Mustafiz, A.; Sahoo, K.K.; Sharma, V.; Samanta, S.; Sopory, S.K.; Pareek, A.; Singla-Pareek, S.L. Functional screening of cDNA library from a salt tolerant rice genotype Pokkali identifies mannose-1-phosphate guanyl transferase gene (OsMPG1) as a key member of salinity stress response (2012), Plant Mol. Biol., 79, 555-568.
[Cronje 2012] Cronje, C.; George, G.M.; Fernie, A.R.; Bekker, J.; Kossmann, J.; Bauer, R. Manipulation of L-ascorbic acid biosynthesis pathways in Solanum lycopersicum: elevated GDP-mannose pyrophosphorylase activity enhances L-ascorbate levels in red fruit (2012), Planta, 235, 553-564.
[Akutsu 2015] Akutsu, J.; Zhang, Z.; Morita, R.; Kawarabayasi, Y. Identification and characterization of a thermostable bifunctional enzyme with phosphomannose isomerase and sugar-1-phosphate nucleotidylyltransferase activities from a hyperthermophilic archaeon, Pyrococcus horikoshii OT3 (2015), Extremophiles, 19, 1077-1085.
[Carss 2013a] Carss, K.J.; Stevens, E.; Foley, A.R.; Cirak, S.; Riemersma, M.; Torelli, S.; Hoischen, A.; Willer, T.; van Scherpenzeel, M.; Moore, S.A.; Messina, S.; Bertini, E.; Boennemann, C.G.; Abdenur, J.E.; Grosmann, C.M.; Kesari, A.; Punetha, J.; Quinlivan, R.; Waddell, L.B.; Young, H.K.; Wraige, E.; Yau, S.; Bro, L. et al. Mutations in GDP-mannose pyrophosphorylase B cause congenital and limb-girdle muscular dystrophies associated with hypoglycosylation of alpha-dystroglycan (2013), Am. J. Hum. Genet., 93, 29-41.
[Qin 2016a] Qin, H.; Deng, Z.; Zhang, C.; Wang, Y.; Wang, J.; Liu, H.; Zhang, Z.; Huang, R.; Zhang, Z. Rice GDP-mannose pyrophosphorylase OsVTC1-1 and OsVTC1-3 play different roles in ascorbic acid synthesis (2016), Plant Mol. Biol., 90, 317-327.
[Zhang 2013a] Zhang, C.; Ouyang, B.; Yang, C.; Zhang, X.; Liu, H.; Zhang, Y.; Zhang, J.; Li, H.; Ye, Z. Reducing AsA leads to leaf lesion and defence response in knock-down of the AsA biosynthetic enzyme GDP-D-mannose pyrophosphorylase gene in tomato plant (2013), PLoS ONE, 8, e61987.
[Qin 2016b] Qin, H.; Deng, Z.; Zhang, C.; Wang, Y.; Wang, J.; Liu, H.; Zhang, Z.; Huang, R.; Zhang, Z. Rice GDP-mannose pyrophosphorylase OsVTC1-1 and OsVTC1-3 play different roles in ascorbic acid synthesis (2016), Plant Mol. Biol., 90, 317-327 .
[Sousa 2007b] Sousa, S.A.; Moreira, L.M.; Wopperer, J.; Eberl, L.; Sa-Correira, I.; Leitao, J.H. The Burkholderia cepacia bceA gene encodes a protein with phosphomannose isomerase and GDP-D-mannose pyrophosphorylase activities (2007), Biochem. Biophys. Res. Commun., 353, 200-206 .
[Zhao 2016] Zhao, S.; Liu, L. Expression and crystallographic studies of the Arabidopsis thaliana GDP-D-mannose pyrophosphorylase VTC1 (2016), Acta Crystallogr. Sect. F, 72, 795-798 .
[Zmuda 2019] Zmuda, F.; Shepherd, S.; Ferguson, M.; Gray, D.; Torrie, L.; De Rycker, M. Trypanosoma cruzi phosphomannomutase and guanosine diphosphate-mannose pyrophosphorylase ligandability assessment (2019), Antimicrob. Agents Chemother., 63, e01082-19 .
[Pomel 2019] Pomel, S.; Mao, W.; Ha-Duong, T.; Cave, C.; Loiseau, P. GDP-mannose pyrophosphorylase A biologically validated target for drug development against leishmaniasis (2019), Front. Cell. Infect. Microbiol., 9, 186 .